Caption: Results of KEGG enrichment analysis. (A) KEGG enrichment analysis bubble chart; (B) ferroptosis signaling pathway.
Paper: Alzheimer's disease-associated inflammatory pathways might contribute to osteoporosis through the interaction between PROK2 and CSF3. Wenzheng Zhang, et al. Front Neurol. 2022;13:990779. PMC9531648, F5
Pathway figure: Alzheimer's disease-associated inflammatory pathways might contribute to osteoporosis through the interaction between PROK2 and CSF3
